E3 ubiquitin ligase: KLHL6 (kelch like family member 6)
Species: Homo sapiens
Database: UbiBrowser, known E3 ligase substrates
Description: E3 family: BTB_3

Substrates (2):
- CDK2 (cyclin dependent kinase 2): PMID 29720484
- RC3H2 (ring finger and CCCH-type domains 2): PMID 29695787
